Organism: Candida parapsilosis CDC317
Source: YEASTRACT+ (part 1 of 2)
Targets: 2615 genes: 0 with DNA binding evidence, 2615 with expression evidence, 0 with both
Sign: positive means that the factor raises the gene's expression

RNA-seq - wt vs TF mutant (indirect evidence; PMID 25233198). Strain CDC317. Condition: Biofilm growth (SD medium, 50 mM glucose, 37.C). Genes positively regulated (8):
CPAR2_100070, CPAR2_202120, CPAR2_203890, CPAR2_207840, CPAR2_208200, CPAR2_601950, CPAR2_702590, CPAR2_800230

RNA-seq - wt vs TF mutant (indirect evidence; PMID 25233198). Strain CDC317. Condition: Biofilm growth (SD medium, 50 mM glucose, 37.C). Genes negatively regulated (6):
CPAR2_107020, CPAR2_205460, CPAR2_301750, CPAR2_400450, CPAR2_801770, CPAR2_809010

RNA-seq analysis - WT vs TF Deletion (indirect evidence; PMID 25233198). Strain CLIB214. Condition: Grown in SD medium with 50 mM glucose at 37 ºC to and A600 of 1. Transcription factor gene deletion. Genes negatively regulated (1309):
18S-rRNA, 5.8S-rRNA, 5S-rRNA, AOX2, ARG1, BUD16, CHA1, COX4, CPA1, CPAR2_100040, CPAR2_100060, CPAR2_100100, CPAR2_100190, CPAR2_100210, CPAR2_100230, CPAR2_100240, CPAR2_100250, CPAR2_100260, CPAR2_100370, CPAR2_100380, CPAR2_100390, CPAR2_100440, CPAR2_100450, CPAR2_100580, CPAR2_100600,
CPAR2_100630, CPAR2_100660, CPAR2_100770, CPAR2_100780, CPAR2_100800, CPAR2_100830, CPAR2_100840, CPAR2_100880, CPAR2_100890, CPAR2_100900.1, CPAR2_100940, CPAR2_100950, CPAR2_100970, CPAR2_101070, CPAR2_101110, CPAR2_101160, CPAR2_101170, CPAR2_101210, CPAR2_101340, CPAR2_101580, CPAR2_101610, CPAR2_101630, CPAR2_101650, CPAR2_101780, CPAR2_101810,
CPAR2_101840, CPAR2_101920, CPAR2_101930, CPAR2_101950, CPAR2_101970, CPAR2_102000, CPAR2_102030, CPAR2_102060, CPAR2_102160, CPAR2_102250, CPAR2_102260, CPAR2_102350, CPAR2_102360, CPAR2_102370, CPAR2_102400, CPAR2_102450, CPAR2_102470, CPAR2_102640, CPAR2_102660, CPAR2_102770, CPAR2_102810, CPAR2_102860, CPAR2_102930, CPAR2_103000, CPAR2_103010,
CPAR2_103030, CPAR2_103040, CPAR2_103090, CPAR2_103120, CPAR2_103140, CPAR2_103250, CPAR2_103280, CPAR2_103330, CPAR2_103340, CPAR2_103350, CPAR2_103360, CPAR2_103380, CPAR2_103390, CPAR2_103420, CPAR2_103450, CPAR2_103500, CPAR2_103510, CPAR2_103540, CPAR2_103630, CPAR2_103750, CPAR2_103800, CPAR2_103810, CPAR2_103820, CPAR2_103850, CPAR2_103890,
CPAR2_104010, CPAR2_104030, CPAR2_104040, CPAR2_104110, CPAR2_104195, CPAR2_104200, CPAR2_104230, CPAR2_104360, CPAR2_104450, CPAR2_104460, CPAR2_104510, CPAR2_104560, CPAR2_104600, CPAR2_104650, CPAR2_104700, CPAR2_104840, CPAR2_104960, CPAR2_104970, CPAR2_105030, CPAR2_105050, CPAR2_105090, CPAR2_105120, CPAR2_105160, CPAR2_105310, CPAR2_105360,
CPAR2_105570, CPAR2_105600, CPAR2_105660, CPAR2_105700, CPAR2_105770, CPAR2_105780, CPAR2_105790, CPAR2_105810, CPAR2_105820, CPAR2_105870, CPAR2_105910, CPAR2_106030, CPAR2_106040, CPAR2_106050, CPAR2_106070, CPAR2_106120, CPAR2_106260, CPAR2_106280, CPAR2_106290, CPAR2_106310, CPAR2_106390, CPAR2_106450, CPAR2_106540, CPAR2_106750, CPAR2_106790,
CPAR2_106830, CPAR2_106900, CPAR2_106930, SSA2, CPAR2_106950, CPAR2_106960, CPAR2_107030, CPAR2_107140, CPAR2_107290, CPAR2_107400, CPAR2_107430, CPAR2_107530, CPAR2_107550, CPAR2_107600, CPAR2_107630, CPAR2_107670, CPAR2_107690, CPAR2_107730, CPAR2_107760, CPAR2_107830, CPAR2_107870, CPAR2_107910, CPAR2_107920, CPAR2_107960, CPAR2_108130,
CPAR2_108140, CPAR2_108170, CPAR2_108220, CPAR2_108230, CPAR2_108320, CPAR2_108330, CPAR2_108360, CPAR2_108370, CPAR2_108440, CPAR2_108460, CPAR2_108530, CPAR2_108670, CPAR2_108700, CPAR2_108770, CPAR2_108915, CPAR2_109030, CPAR2_109070, CPAR2_109090, CPAR2_109100, CPAR2_109140, CPAR2_109190, CPAR2_109200, CPAR2_109220, CPAR2_109230, CPAR2_109280,
CPAR2_109310, CPAR2_109340, CPAR2_109350, CPAR2_109400, CPAR2_109430, CPAR2_109460, CPAR2_109560, CPAR2_109700, CPAR2_109710, CPAR2_109720, CPAR2_109770, CPAR2_109800, CPAR2_109940, CPAR2_110000, CPAR2_110030, CPAR2_110090, CPAR2_110200, CPAR2_110250, CPAR2_110340, CPAR2_110370, CPAR2_110420, CPAR2_200120, CPAR2_200130, CPAR2_200140, CPAR2_200160,
CPAR2_200170, CPAR2_200290, CPAR2_200300, CPAR2_200420, CPAR2_200470, CPAR2_200560, CPAR2_200580, CPAR2_200610, CPAR2_200650, CPAR2_200800, CPAR2_200840, CPAR2_200850, CPAR2_200860, CPAR2_200870, CPAR2_200880, CPAR2_200890, CPAR2_201020, CPAR2_201030, CPAR2_201080, CPAR2_201160, CPAR2_201170, CPAR2_201180, CPAR2_201190, CPAR2_201200, CPAR2_201290,
CPAR2_201410, CPAR2_201470, ERG2, CPAR2_201510, CPAR2_201550, CPAR2_201580, CPAR2_201680, CPAR2_201760, CPAR2_201840, CPAR2_201870, CPAR2_201960, CPAR2_201980, CPAR2_201990, CPAR2_202020, CPAR2_202040, CPAR2_202160, CPAR2_202330, CPAR2_202360, CPAR2_202420, CPAR2_202470, CPAR2_202530, CPAR2_202550, CPAR2_202600, CPAR2_202610, CPAR2_202620,
CPAR2_202630, CPAR2_202650, CPAR2_202760, CPAR2_202820, CPAR2_202900, CPAR2_202920, CPAR2_202990, CPAR2_203000, CPAR2_203090, CPAR2_203100, CPAR2_203120, CPAR2_203190, CPAR2_203240, CPAR2_203260, CPAR2_203280, CPAR2_203300, CPAR2_203310, CPAR2_203420, CPAR2_203470, CPAR2_203500, GND1, CPAR2_203530, CPAR2_203600, CPAR2_203710, CPAR2_203730,
CPAR2_203740, CPAR2_203760, CPAR2_203800, CPAR2_203880, CPAR2_204020, CPAR2_204030, CPAR2_204060, CPAR2_204090, CPAR2_204190, CPAR2_204260, CPAR2_204280, CPAR2_204330, CPAR2_204400, CPAR2_204470, CPAR2_204510, CPAR2_204580, CPAR2_204730, CPAR2_204750, CPAR2_204770, CPAR2_204870, CPAR2_204900, CPAR2_204920, CPAR2_204930, CPAR2_204960, CPAR2_205000,
CPAR2_205020, CPAR2_205040, CPAR2_205100, CPAR2_205370, CPAR2_205430, CPAR2_205470, CPAR2_205500, CPAR2_205560, CPAR2_205570, CPAR2_205590, CPAR2_205600, CPAR2_205680, CPAR2_205690, CPAR2_205710, CPAR2_205720, CPAR2_205730, CPAR2_205790, CPAR2_205840, CPAR2_205860, CPAR2_205875, CPAR2_205910, CPAR2_206000, CPAR2_206020, CPAR2_206130, CPAR2_206140,
CPAR2_206180, CPAR2_206330, CPAR2_206480, CPAR2_206570, CPAR2_206580, CPAR2_206600, CPAR2_206620, CPAR2_206630, CPAR2_206660, CPAR2_206680, CPAR2_206690, CPAR2_206750, CPAR2_206780, CPAR2_206830, CPAR2_206840, CPAR2_206890, CPAR2_206930, CPAR2_206960, CPAR2_206980, CPAR2_207020, CPAR2_207050, CPAR2_207230, CPAR2_207300, CPAR2_207380, CPAR2_207480,
CPAR2_207520, CPAR2_207530, CPAR2_207550, CPAR2_207590, CPAR2_207790, CPAR2_207820, CPAR2_207830, CPAR2_207850, CPAR2_207870, CPAR2_207880, CPAR2_207890, CPAR2_208030, CPAR2_208040, CPAR2_208100, CPAR2_208130, CPAR2_208290, CPAR2_208310, CPAR2_208360, CPAR2_208390, CPAR2_208400, CPAR2_208430, CPAR2_208450, CPAR2_208470, CPAR2_208480, CPAR2_208490,
CPAR2_208530, CPAR2_208570, CPAR2_208580, CPAR2_208660, CPAR2_208680, CPAR2_208810, CPAR2_208850, CPAR2_208880, CPAR2_208910, CPAR2_209010, CPAR2_209090, CPAR2_209130, CPAR2_209180, CPAR2_209200, CPAR2_209220, CPAR2_209250, CPAR2_209290, CPAR2_209300, CPAR2_209330, CPAR2_209360, CPAR2_209410, CPAR2_209430, CPAR2_209510, CPAR2_209580, CPAR2_209610,
CPAR2_209650, CPAR2_209670, CPAR2_209720, CPAR2_209740, CPAR2_209790, CPAR2_209820, CPAR2_209830, CPAR2_209840, CPAR2_209870, CPAR2_209880, CPAR2_209910, CPAR2_209920, CPAR2_209980, CPAR2_210000, CPAR2_210060, CPAR2_210100, CPAR2_210130, CPAR2_210140, CPAR2_210310, CPAR2_210345, CPAR2_210380, CPAR2_210400, CPAR2_210410, CPAR2_210450, CPAR2_210480,
CPAR2_210500, CPAR2_210510, CPAR2_210630, CPAR2_210680, CPAR2_210730, CPAR2_210760, CPAR2_210810, CPAR2_210910, CPAR2_210940, CPAR2_210970, CPAR2_210980, CPAR2_211010, CPAR2_211030, CPAR2_211220, CPAR2_211270, CPAR2_211300, CPAR2_211330, CPAR2_211360, CPAR2_211410, CPAR2_211470, CPAR2_211490, CPAR2_211520, CPAR2_211560, CPAR2_211580, CPAR2_211620,
CPAR2_211700, CPAR2_211720, CPAR2_211730, CPAR2_211760, CPAR2_211770, CPAR2_211780, CPAR2_212030, CPAR2_212050, CPAR2_212100, CPAR2_212120, CPAR2_212140, CPAR2_212240, CPAR2_212340, CPAR2_212360, CPAR2_212380, CPAR2_212390, CPAR2_212400, CPAR2_212420, CPAR2_212440, CPAR2_212520, CPAR2_212540, CPAR2_212610, CPAR2_212630, CPAR2_212690, CPAR2_212700,
CPAR2_212820, CPAR2_212860, CPAR2_212870, CPAR2_212980, CPAR2_213050, CPAR2_213060, CPAR2_213070, CPAR2_213130, CPAR2_213170, CPAR2_213180, CPAR2_213200, CPAR2_213220, CPAR2_213250, CPAR2_213260, CPAR2_213290, CPAR2_213380, CPAR2_213400, CPAR2_213430, CPAR2_213530, CPAR2_213550, CPAR2_213620, CPAR2_213760, CPAR2_213850, CPAR2_213960, CPAR2_213970,
CPAR2_214020, CPAR2_214100, CPAR2_214110, CPAR2_214120, CPAR2_300030, CPAR2_300070, CPAR2_300080, CSA1, CPAR2_300130, CPAR2_300140, CPAR2_300230, CPAR2_300360, CPAR2_300510, CPAR2_300530, CPAR2_300550, CPAR2_300580, CPAR2_300590, CPAR2_300620, CPAR2_300630, CPAR2_300640, CPAR2_300650, CPAR2_300720, CPAR2_300770, CPAR2_300780, CPAR2_300870,
CPAR2_300940, CPAR2_300960, CPAR2_301020, CPAR2_301150, CPAR2_301190, CPAR2_301270, CPAR2_301280, CPAR2_301400, CPAR2_301430, CPAR2_301500, CPAR2_301510, CPAR2_301610, CPAR2_301620, CPAR2_301640, CPAR2_301660, CPAR2_301720, CPAR2_301840, CPAR2_301960, CPAR2_301980, CPAR2_302000, CPAR2_302040, CPAR2_302070, CPAR2_302090, CPAR2_302220, CPAR2_302330,
CPAR2_302440, CPAR2_302460, CPAR2_302470, CPAR2_302510, CPAR2_302530, CPAR2_302555, CPAR2_302620, CPAR2_302670, CPAR2_302680, CPAR2_302710, CPAR2_302840, CPAR2_302880, CPAR2_302890, CPAR2_302930, CPAR2_302970, CPAR2_303050, CPAR2_303060, CPAR2_303070, CPAR2_303120, CPAR2_303130, CPAR2_303160, CPAR2_303170, CPAR2_303180, CPAR2_303250, CPAR2_303280,
CPAR2_303300, CPAR2_303310, CPAR2_303330, CPAR2_303460, CPAR2_303530, CPAR2_303540, CPAR2_303610, CPAR2_303640, CPAR2_303650, CPAR2_303800, CPAR2_303830, CPAR2_303850, CPAR2_303910, CPAR2_303960, CPAR2_303970, CPAR2_304070, CPAR2_304080, CPAR2_304110, CPAR2_304120, CPAR2_304190, CPAR2_304220, CPAR2_304260, CPAR2_304360, CPAR2_400070, CPAR2_400095,
CPAR2_400130, CPAR2_400190, CPAR2_400290, CPAR2_400300, CPAR2_400310, CPAR2_400360, CPAR2_400430, CPAR2_400460, CPAR2_400480, CPAR2_400490, CPAR2_400550, CPAR2_400600, CPAR2_400670, CPAR2_400730, CPAR2_400770, CPAR2_400790, CPAR2_400800, CPAR2_400840, CPAR2_400880, CPAR2_400930, CPAR2_400960, CPAR2_401030, CPAR2_401050, CPAR2_401090, CPAR2_401170,
CPAR2_401220, CPAR2_401240, CPAR2_401270, CPAR2_401300, CPAR2_401370, CPAR2_401430, CPAR2_401510, CPAR2_401530, CPAR2_401640, CPAR2_401680, CPAR2_401720, CPAR2_401730, CPAR2_401740, CPAR2_401760, CPAR2_401930, CPAR2_402020, CPAR2_402070, CPAR2_402240, CPAR2_402270, CPAR2_402280, CPAR2_402300, CPAR2_402360, CPAR2_402520, CPAR2_402550, CPAR2_402610,
CPAR2_402630, CPAR2_402650, CPAR2_402700, CPAR2_402710, CPAR2_402830, CPAR2_402890, CPAR2_402900, RBT51, CPAR2_402920, CPAR2_402940, CPAR2_402960, CPAR2_403050, CPAR2_403160, CPAR2_403240, CPAR2_403280, CPAR2_403310, CPAR2_403360, CPAR2_403380, CPAR2_403390, CPAR2_403430, CPAR2_403450, CPAR2_403470, CPAR2_403530, CPAR2_403580, CPAR2_403690,
CPAR2_403730, CPAR2_403750, CPAR2_403770, CPAR2_403860, CPAR2_403880, CPAR2_403970, CPAR2_404050, CPAR2_404200, CPAR2_404240, CPAR2_404280, CPAR2_404290, CPAR2_404420, CPAR2_404530, CPAR2_404650, CPAR2_405030, CPAR2_405060, CPAR2_405100, CPAR2_405150, CPAR2_405180, CPAR2_405260, CPAR2_405280, CPAR2_405440, CPAR2_405480, NCE102, CPAR2_405530,
CPAR2_405560, CPAR2_405720, CPAR2_405750, CPAR2_405780, CPAR2_405820, CPAR2_405840, CPAR2_405910, CPAR2_405920, CPAR2_406020, CPAR2_406030, CPAR2_406100, CPAR2_406120, CPAR2_406190, CPAR2_406210, CPAR2_406220, CPAR2_406310, CPAR2_406380, CPAR2_406460, CPAR2_406510, CPAR2_406530, CPAR2_406560, CPAR2_406580, CPAR2_406620, CPAR2_406700, CPAR2_406710,
CPAR2_406770, CPAR2_406810, CPAR2_406830, CPAR2_406860, CPAR2_406910, CPAR2_406920, CPAR2_406970, CPAR2_407040, CPAR2_407070, CPAR2_407090, CPAR2_407150, CPAR2_407180, CPAR2_407290, CPAR2_407330, CPAR2_407350, CPAR2_407360, CPAR2_407370, CPAR2_407400, CPAR2_407570, CPAR2_407610, CPAR2_407620, CPAR2_407760, CPAR2_407770, CPAR2_407780, CPAR2_407870,
CPAR2_407910, CPAR2_407920, CPAR2_407950, CPAR2_500020, CPAR2_500070, CPAR2_500180, CPAR2_500190, CPAR2_500230, CPAR2_500320, CPAR2_500380, CPAR2_500400, CPAR2_500470, CPAR2_500480, CPAR2_500550, CPAR2_500610, CPAR2_500650, CPAR2_500680, CPAR2_500680.1, CPAR2_500700, CPAR2_500760, CPAR2_500850, CPAR2_500900, CPAR2_500960, CPAR2_501000, CPAR2_501030,
CPAR2_501130, CPAR2_501240, CPAR2_501260, CPAR2_501320, CPAR2_501330, CPAR2_501415, CPAR2_501440, CPAR2_501510, CPAR2_501620, CPAR2_501640, CPAR2_501750, CPAR2_501820, CPAR2_501830, CPAR2_501840, CPAR2_501850, CPAR2_501950, CPAR2_501960, CPAR2_502030, CPAR2_502180, CPAR2_502220, CPAR2_502270, CPAR2_502290, CPAR2_502310, CPAR2_502440, CPAR2_502530,
CPAR2_502620, CPAR2_502630, CPAR2_502660, CPAR2_502690, CPAR2_502750, CPAR2_502810, CPAR2_502830, CPAR2_502840, CPAR2_502860, CPAR2_502870, CPAR2_502910, CPAR2_502990, CPAR2_503010, CPAR2_503080, CPAR2_503120, CPAR2_503140, CPAR2_503350, CPAR2_503440, CPAR2_503510, CPAR2_503560, CPAR2_503760, CPAR2_503790, CPAR2_503820, CPAR2_503850, CPAR2_503930,
CPAR2_503940, CPAR2_503970, CPAR2_504000, CPAR2_504020, CPAR2_504040, CPAR2_504070, CPAR2_504100, CPAR2_504120, CPAR2_504210, CPAR2_600050, CPAR2_600100, CPAR2_600120, CPAR2_600150, CPAR2_600180, CPAR2_600210, CPAR2_600250, CPAR2_600310, CPAR2_600320, CPAR2_600370, CPAR2_600400, HYR31, CPAR2_600470, CPAR2_600480, CPAR2_600580, CPAR2_600880,
CPAR2_600930, CPAR2_600940, CPAR2_601000, CPAR2_601010, CPAR2_601040, CPAR2_601120, CPAR2_601130, CPAR2_601180, CPAR2_601190, CPAR2_601220, CPAR2_601230, CPAR2_601260, CPAR2_601400, CPAR2_601520, CPAR2_601530, CPAR2_601620, CPAR2_601630, CPAR2_601790, CPAR2_601930, CPAR2_602030, CPAR2_602040, CPAR2_602050, CPAR2_602135, CPAR2_602290, CPAR2_602300,
CPAR2_602330, CPAR2_602410, CPAR2_602420, CPAR2_602440, CPAR2_602480, CPAR2_602510, CPAR2_602540, CPAR2_602560, CPAR2_602620, CPAR2_602650, CPAR2_602680, CPAR2_602730, CPAR2_602740, CPAR2_602820, CPAR2_602880, CPAR2_602900, CPAR2_602960, CPAR2_602990, MDR1B, CPAR2_603020, CPAR2_603120, CPAR2_603190, CPAR2_603375, CPAR2_603430, CPAR2_603440,
CPAR2_603560, CPAR2_603590, CPAR2_603610, CPAR2_603720, CPAR2_603790, CPAR2_700070, CPAR2_700190, CPAR2_700210, CPAR2_700220, CPAR2_700240, CPAR2_700250, CPAR2_700260, CPAR2_700290, CPAR2_700300, CPAR2_700310, CPAR2_700320, CPAR2_700360, CPAR2_700370, CPAR2_700380, CPAR2_700430, CPAR2_700450, CPAR2_700480, CPAR2_700580, CPAR2_700590, CPAR2_700670,
CPAR2_700680, CPAR2_700780, CPAR2_700850, CPAR2_700880, CPAR2_700910, CPAR2_700960, CPAR2_701070, CPAR2_701090, CPAR2_701120, CPAR2_701130, CPAR2_701190, CPAR2_701240, CPAR2_701280, CPAR2_701290, CPAR2_701300, CPAR2_701320, CPAR2_701350, CPAR2_701360, CPAR2_701370, CPAR2_701420, CPAR2_701470, CPAR2_701510, CPAR2_701540, CPAR2_701710, CPAR2_701720,
CPAR2_701800, CPAR2_701960, CPAR2_702000, CPAR2_702070, CPAR2_702160, CPAR2_702170, CPAR2_702180, CPAR2_702190, CPAR2_702220, CPAR2_702280, CPAR2_702320, CPAR2_702380, CPAR2_702420, CPAR2_702470, CPAR2_702500, CPAR2_702510, CPAR2_702530, CPAR2_702580, CPAR2_702600, CPAR2_702610, CPAR2_702620, CPAR2_702640, CPAR2_702670, CPAR2_702750, CPAR2_702820,
CPAR2_702830, CPAR2_703020, CPAR2_703060, CPAR2_703070, CPAR2_703090, CPAR2_703150, CPAR2_703160, CPAR2_703250, CPAR2_703350, CPAR2_703440, CPAR2_703470, CPAR2_703520, CPAR2_703530, CPAR2_703540, CPAR2_703550, CPAR2_703640, CPAR2_703680, CPAR2_703740, CPAR2_703770, CPAR2_703790, CPAR2_703860, CPAR2_703880, CPAR2_703930, CPAR2_703940, CPAR2_703960,
CPAR2_703970, CPAR2_703980, CPAR2_704040, CPAR2_704050, CPAR2_704060, CPAR2_704080, CPAR2_704120, CPAR2_704130, CPAR2_704150, CPAR2_704160, CPAR2_704230, CPAR2_704240, CPAR2_704260, CPAR2_800030, CPAR2_800110, CPAR2_800120, CPAR2_800270, CPAR2_800280, CPAR2_800380, CPAR2_800400, CPAR2_800480, CPAR2_800510, CPAR2_800520, CPAR2_800530, CPAR2_800630,
CPAR2_800690, CPAR2_800770, CPAR2_800800, CPAR2_800840, CPAR2_800850, CPAR2_800870, CPAR2_800920, CPAR2_801040, CPAR2_801120, CPAR2_801130, CPAR2_801140, CPAR2_801170, CPAR2_801190, CPAR2_801270, CPAR2_801330, CPAR2_801350, CPAR2_801430, CPAR2_801520, CPAR2_801610, CPAR2_801680, CPAR2_801720, CPAR2_801780, CPAR2_801840, CPAR2_801920, CPAR2_801930,
CPAR2_801940, CPAR2_802070, CPAR2_802110, CPAR2_802150, CPAR2_802160, CPAR2_802220, CPAR2_802240, CPAR2_802250, CPAR2_802260, CPAR2_802270, CPAR2_802290, CPAR2_802320, CPAR2_802340, CPAR2_802350, CPAR2_802360, CPAR2_802520, CPAR2_802600, CPAR2_802620, CPAR2_802630, CPAR2_802660, CPAR2_802680, CPAR2_802740, CPAR2_802850, CPAR2_802860, CPAR2_802920,
CPAR2_802970, CPAR2_802980, CPAR2_803030, CPAR2_803040, CPAR2_803080, CPAR2_803090, CPAR2_803120, CPAR2_803140, CPAR2_803245, CPAR2_803250, CPAR2_803260, CPAR2_803280, CPAR2_803290, CPAR2_803360, CPAR2_803450, CPAR2_803570, CPAR2_803590, CPAR2_803640, CPAR2_803750, CPAR2_803810, CPAR2_803880, CPAR2_803920, CPAR2_803980, CPAR2_804070, CPAR2_804110,
CPAR2_804130, CPAR2_804270, CPAR2_804340, CPAR2_804360, CPAR2_804410, CPAR2_804470, CPAR2_804500, CPAR2_804530, CPAR2_804560, CPAR2_804590, CPAR2_804620, CPAR2_804750, CPAR2_804760, CPAR2_804780, CPAR2_804790, CPAR2_804820, CPAR2_804830, CPAR2_804840, CPAR2_804850, CPAR2_804860, CPAR2_804930, CPAR2_804940, CPAR2_805010, CPAR2_805120, CPAR2_805150,
CPAR2_805170, CPAR2_805190, CPAR2_805200, CPAR2_805210, CPAR2_805220, CPAR2_805230, CPAR2_805300, CPAR2_805330, CPAR2_805380, CPAR2_805410, CPAR2_805430, CPAR2_805460, CPAR2_805500, CPAR2_805570, CPAR2_805620, CPAR2_805630, CPAR2_805660, CPAR2_805680, CPAR2_805740, CPAR2_805780, CPAR2_805800, CPAR2_805860, CPAR2_805910, CPAR2_805920, CPAR2_805950,
CPAR2_806030, CPAR2_806070, CPAR2_806090, CPAR2_806100, CPAR2_806280, CPAR2_806300, CPAR2_806310, CPAR2_806330, CPAR2_806350, CPAR2_806360, CPAR2_806400, CPAR2_806450, PIR1, CPAR2_806520, CPAR2_806730, CPAR2_806760, CPAR2_806870, CPAR2_806880, CPAR2_806890, CPAR2_807010, CPAR2_807020, CPAR2_807220, CPAR2_807260, CPAR2_807340, CPAR2_807390,
CPAR2_807500, CPAR2_807540, CPAR2_807580, CPAR2_807590, CPAR2_807600, CPAR2_807610, CPAR2_807630, CPAR2_807650, CPAR2_807680, CPAR2_807690, CPAR2_807710, CPAR2_807720, CPAR2_807760, CPAR2_807800, CPAR2_807820, CPAR2_807840, CPAR2_807870, CPAR2_807920, CPAR2_807940, CPAR2_807980, CPAR2_808020, CPAR2_808070, CPAR2_808090, CPAR2_808180, CPAR2_808200,
CPAR2_808240, CPAR2_808250, CPAR2_808260, CPAR2_808440, CPAR2_808480, CPAR2_808490, CPAR2_808500, CPAR2_808530, CPAR2_808600, CPAR2_808660, CPAR2_808700, CPAR2_808770, CPAR2_808800, CPAR2_808840, CPAR2_808870, CPAR2_808900, CPAR2_809000, CPAR2_809040, CPR-C1, CYC1, CapafMp01, CapafMp06, CapafMp06.1, CapafMp06.2, CapafMp10,
CapafMp11, CapafMp12, CapafMr01, CapafMr02, ECM42, EFG1, ERG11, FAS2, FET3, FRP1, FTR1, GCN3, GCV1, GCV2, GDH3, GLC7, GLK1, HIS1, HSP60, ICL1, ILV2, KGD1, KRE1, LPG20, MBF1,

Regulon: CPAR2_204370 regulon
Systematic name: CPAR2_204370
